EC 2.4.3.10: N-acetylglucosaminide alpha-(2,6)-sialyltransferase (BRENDA)

Paulson, J.; Weinstein, J.; de Souza-e-Silva, U. Biosynthesis of a disialylated sequence in N-linked oligosaccharides Identification of an N-acetylglucosaminide (alpha2->6)-sialyltransferase in Golgi apparatus from rat liver (1984), Eur. J. Biochem., 140, 523-530 .
Organisms: Rattus norvegicus
Natural substrates and products: CMP-N-acetyl-beta-neuraminate + N-acetyl-alpha-neuraminyl-(2->3)-beta-D-galactosyl-(1->3)-N-acetyl-beta-D-glucosaminyl-R -> CMP + N-acetyl-alpha-neuraminyl-(2->3)-beta-D-galactosyl-(1->3)-[N-acetyl-alpha-neuraminyl-(2->6)]-N-acetyl-beta-D-glucosaminyl-R (the enzyme has a marked preference for the sequence NeuAcalpha(2->3)-Galbeta(1->3)GlcNAc as an acceptor substrate)
Substrates and products: CMP-N-acetyl-beta-neuraminate + N-acetylneuramin-lacto-N-tetraose a -> CMP + disialyllacto-N-tetraose
Localisation: Golgi apparatus
Source tissue: liver
Names used: CMP-N-acetylneuraminate : N-acetylglucosaminide (alpha2->6)-sialyltransferase; N-acetylglucosaminide (alpha2->6)-sialyltransferase